Operon: cmr
Species: Escherichia coli K-12 MG1655
Database: RegulonDB 14.5
Location: 883673-884905, forward strand
Promoter sequences: the transcription start is the capital letter

Genes in order:
1. mdfA (b0842): multidrug efflux pump MdfA / Na+:H+ antiporter / K+:H+ antiporter

Transcription units:
- mdfA, from promoter cmrp2, start -104 from mdfA, sequence gggtgattgtaacgggcataggttaaataaaacttaaagaaagcgtagctatactcgtaaTaatgtaagaatgtgcttaac; ends at a mapped terminator. Strong evidence, PMID 8655497.
- mdfA, from promoter cmrp1, start -24 from mdfA, sequence ccgtggtttcagctacaaaattcgctttctcgttagctgcgcttttattaaactctgcgcGattattattggcgaagaaat; ends at a mapped terminator. Strong evidence, PMID 8655497, 17426813.
